OR51B6 (olfactory receptor, family 51, subfamily B, member 6)
Signalling relations curated in SPIKE. Organism: Homo sapiens.

Member of: Olfactory receptors-F51 (family)